MNXR202327: succinate dehydrogenase

Reaction: a rhodoquinone (MNXM1560852) + succinate (MNXM25) = a rhodoquinol (MNXM1560853) + fumarate (MNXM737340)
Not balanced or not checked.
Compounds:
- a rhodoquinone (MNXM1560852; rheaP:18569)
- succinate (MNXM25; chebi:30031), C4H4O4, charge -2, SMILES O=C([O-])CCC(=O)[O-]
- a rhodoquinol (MNXM1560853; rheaP:18570)
- fumarate (MNXM737340; chebi:29806), C4H2O4, charge -2, SMILES O=C([O-])/C=C/C(=O)[O-]
EC numbers: 1.3.5.1 (succinate dehydrogenase)

The same reaction in each source database:
- Rhea 75711: a rhodoquinone + succinate = a rhodoquinol + fumarate
